Homoharringtonine (HHT) enhances the proapoptotic effects of venetoclax by inhibiting the MAPK/ERK and PI3K/AKT pathways and activating the p53 pathway (orange line)
Homoharringtonine in the treatment of acute myeloid leukemia: A review. Siyu Shen, et al. Medicine (Baltimore). 2024 Nov 01;103(44). PMC11537654, F4

Homoharringtonine (HHT) enhances the proapoptotic effects of venetoclax by inhibiting the MAPK/ERK and PI3K/AKT pathways and activating the p53 pathway (orange line). HHT overcomes the resistance of APG-2575 caused by overexpression of MCL-1 by inhibiting the PI3K/AKT/GSK3 signaling pathway, thereby suppressing it (purple line)

Text mining of the figure suggests these Homo sapiens genes: PTEN, GSK3B, ATM, ATR, MDM2
